MNXR183517: acylaminoacyl-peptidase

Reaction: H(+) + an N-acylated amino acid + N-Terminal amino acid = N-Acyl-Peptides + H2O
Mass and charge balanced.
Compounds:
- H(+) (MNXM1; mnx:PROTON), H, charge 1, SMILES [H+]
- an N-acylated amino acid (MNXM63609; metacycM:N-Acylated-Amino-Acids), C3H2NO3*2, charge -1, SMILES [*]C(=O)NC([*])C(=O)[O-]
- N-Terminal amino acid (MNXM729030; keggC:C01076), C2H3NO*2, charge 0, SMILES [*]C(=O)[C@H]([*])N
- N-Acyl-Peptides (MNXM744188; seedM:cpd36216), C5H4N2O3*4, charge 0, SMILES [*]C(=O)N[C@@H]([*])C(=O)N[C@@H]([*])C([*])=O
- H2O (WATER; mnx:WATER), H2O, charge 0, SMILES [H]O[H]
EC numbers: 3.4.19.1 (acylaminoacyl-peptidase)

The same reaction in each source database:
- ModelSEED rxn40501: H2O + N-Acyl-Peptides = N-Terminal amino acid + N-Acylated-Amino-Acids
